The ‘Hedgehog Signaling Pathway’ page includes a description of the pathway, links to sub-groups and other related gene groups
FlyBase: updates to the Drosophila melanogaster knowledge base. Aoife Larkin, et al. Nucleic Acids Res. 2021 Jan 8;49(D1):D899-D907. PMC7779046, F2

(A) The ‘Hedgehog Signaling Pathway’ page includes a description of the pathway, links to sub-groups and other related gene groups. The interactive Physical Interaction Network contains pathway gene members as nodes and physical interactions form the edges between them. The node size for each gene increases in the range 1–10 supporting papers, with no increase beyond 10, showing the relative experimental data for each gene's inclusion. (B) The members table for the Hedgehog Signaling Pathway Core Components is shown, with columns ordered by the number of references with curated supporting experimental data. (C) Gene Reports now feature a ‘Pathways’ section, which includes links to FlyBase Pathway pages and other pathway resources.

Text mining of the figure suggests these Homo sapiens genes: SMO, RET, LAT, HLA-DRB1, AN
